Organism: Homo sapiens
Source: UbiBrowser, known E3 ligase substrates

Substrates (2):
- DYNC1I1 (dynein cytoplasmic 1 intermediate chain 1): PMID 25241935
- DYNC1LI2 (dynein cytoplasmic 1 light intermediate chain 2): PMID 22199232

E3 family: RING
E3 ubiquitin ligase: TRIM58 (tripartite motif containing 58)
